Organism: Ailuropoda melanoleuca (Giant panda)

Member: Ectonucleoside triphosphate diphosphohydrolase 5, gene ENTPD5, UniProt D2GZV9, EC 3.6.1.6
  a ribonucleoside 5'-diphosphate + H2O => a ribonucleoside 5'-phosphate + phosphate + H(+) [RHEA:36799]
  GDP + H2O => GMP + phosphate + H(+) [RHEA:22156]
  UDP + H2O => UMP + phosphate + H(+) [RHEA:64876]
  IDP + H2O => IMP + phosphate + H(+) [RHEA:35207]
  CDP + H2O => CMP + phosphate + H(+) [RHEA:64880]
  ADP + H2O => AMP + phosphate + H(+) [RHEA:61436]
  Cofactors: Ca(2+), Mg(2+)
  Location: Endoplasmic reticulum. Secreted
  Evidence for the pathway: by similarity
Member: Polyprenal reductase, gene SRD5A3, UniProt D2HBV9, EC 1.3.1.94, 1.3.1.22
  a di-trans,poly-cis-polyprenal + NADPH + H(+) => a di-trans,poly-cis-dolichal + NADP(+) [RHEA:80727]
  a 3-oxo-Delta(4)-steroid + NADPH + H(+) => a 3-oxo-5alpha-steroid + NADP(+) [RHEA:54384]
  5alpha-androstan-3,17-dione + NADP(+) => androst-4-ene-3,17-dione + NADPH + H(+) [RHEA:50816]
  testosterone + NADPH + H(+) => 17beta-hydroxy-5alpha-androstan-3-one + NADP(+) [RHEA:50820]
  Location: Endoplasmic reticulum membrane; Multi-pass membrane protein
  Function: Plays a key role in early steps of protein N-linked glycosylation by being involved in the conversion of polyprenol into dolichol (By similarity). Acts as a polyprenal reductase that mediates the reduction of polyprenal into dolichal in a NADP-dependent mechanism (By similarity). Dolichols are required for the synthesis of dolichol-linked monosaccharides and the oligosaccharide precursor used for N-glycosylation (By similarity). Also able to convert testosterone (T) into 5-alpha-dihydrotestosterone (DHT) (By similarity).
  Evidence for the pathway: by similarity

Pathway: protein glycosylation (protein modification) in Ailuropoda melanoleuca (Giant panda).
